SPIC (Homo sapiens): relations recorded in PhosphoSitePlus

SPIC has its phosphorylation controlled by PRKCA [PMID 35420633].